Relations of Homo sapiens ICMT in HumanCyc, through Pathway Commons
The pairs below are inferred automatically from reactions and complexes. Any citations are for those, not for the pair itself.

ICMT catalyses a step that follows the step catalysed by MAT1A [PMID 9175157, 10514445, 10644686, 12163696, 12750467, 14660603 and 13 more]; MAT2A [PMID 9175157, 10514445, 10644686, 12163696, 12750467, 14660603 and 13 more]; MAT2B [PMID 9175157, 10514445, 10644686, 12163696, 12750467, 14660603 and 13 more].
ICMT catalyses a step that precedes the step catalysed by AHCY [PMID 9586999, 12590576, 12750467, 14660603, 14966563, 15024124 and 13 more]; AHCYL1; AHCYL2.
ICMT controls consumption of S-adenosyl-L-methionine zwitterion [PMID 12750467, 14660603, 14966563, 15659645, 18502828, 19158273 and 9 more].
ICMT controls production of S-adenosyl-L-homocysteine zwitterion [PMID 12750467, 14660603, 14966563, 15659645, 18502828, 19158273 and 9 more].